methyl orange
Gallus gallus, Comparative Toxicogenomics Database, MeSH C100258

Methyl orange binds to protein:
- LYZ (PMID 24319998)
